Pathway: D-alanine biosynthesis
Organism: Francisella tularensis subsp. holarctica (strain OSU18)

Class: Amino-acid biosynthesis

Sub-pathway: D-alanine from L-alanine
Step 1 of 1: Alanine racemase, gene alr (FTH_1303), UniProt Q0BL88, EC 5.1.1.1
  L-alanine = D-alanine [RHEA:20249]
  Cofactors: pyridoxal 5'-phosphate
  Evidence for the pathway: by sequence model
